Relations of Homo sapiens STXBP1 in PhosphoSitePlus, through Pathway Commons

STXBP1 has its phosphorylation controlled by PRKCA [PMID 12519779, 12950453, 15489225, 16997485, 29946239].